Triclosan-induced neuroinflammation develops caspase-independent and TNFA signaling pathway associated necroptosis in Neuro-2a cells
Triclosan-induced neuroinflammation develops caspase-independent and TNF-α signaling pathway associated necroptosis in Neuro-2a cells. Parul Katiyar, et al. Curr Res Toxicol. 2022;3:100072. PMC9130080, F45

Figure

Automatic matches of the figure's words to Homo sapiens gene names (unchecked): TRADD, TRAF2, CAPS, RIPK3, FADD, MLKL, CASP8
Automatic matches of the figure's words to Mus musculus gene names (unchecked): Tradd, Traf2, Ad, Pd, Ripk3, Fadd, Mlkl, Casp8
